Causal activity model. Organism: Schizosaccharomyces pombe.

1. lipoate-protein ligase activity, enabled by aim22 [evidence: GO_REF:0000116]
   (R)-lipoate (located in mitochondrial matrix) + L-lysinium residue (located in mitochondrial matrix) + lat1 => N(6)-[(R)-lipoyl]-L-lysine residue (located in mitochondrial matrix) [GO_REF:0000116, PMID 19570983]
   occurs in: mitochondrial matrix [GO_REF:0000033]
   part of: protein lipoylation [GO_REF:0000111]
   is constitutively upstream of step 11 (lat1 dihydrolipoyllysine-residue acetyltransferase activity) [author statement supported by traceable reference: PMID 19570983]

2. pyruvate kinase activity, enabled by pyk1 [direct assay: PMID 9790887]
   occurs in: cytosol [PMID 16823372, PMID 37939137]
   output: pyruvate (located in cytosol) [PMID 9790887]; ATP(4-) (located in cytosol) [PMID 9790887]
   part of: glycolytic process [PMID 9790887]
   provides input for step 10 (pda1 pyruvate dehydrogenase (acetyl-transferring) activity) [direct assay: PMID 9790887]

3. L-alanine:2-oxoglutarate transaminase activity, enabled by alt1 [sequence similarity: GO_REF:0000024]
   occurs in: mitochondrial matrix [GO_REF:0000111]
   output: pyruvate (located in mitochondrial matrix) [GO_REF:0000024]; L-glutamate(1-) (located in mitochondrial matrix) [GO_REF:0000024]
   part of: L-alanine catabolic process [GO_REF:0000111]

4. pyruvate transmembrane transporter activity, enabled by mitochondrial pyruvate carrier complex (made of mpc1, mpc2) [curator inference: GO_REF:0000111]
   pyruvate (located in cytosol) => pyruvate (located in mitochondrial matrix) [GO_REF:0000033, GO_REF:0000111]
   occurs in: mitochondrial inner membrane [GO_REF:0000111]
   part of: pyruvate import into mitochondria [GO_REF:0000111]

5. coenzyme A transmembrane transporter activity, enabled by leu5 [biological aspect of ancestor: GO_REF:0000033]
   coenzyme A(4-) (located in cytosol) => coenzyme A(4-) (located in mitochondrial matrix) [GO_REF:0000033]
   occurs in: mitochondrial inner membrane [GO_REF:0000033]
   part of: mitochondrial coenzyme A transmembrane transport (part of acetyl-CoA biosynthetic process) [GO_REF:0000033]

6. thiamine pyrophosphate transmembrane transporter activity, enabled by SPBC1604.04 [sequence similarity: GO_REF:0000024]
   thiamine(1+) diphosphate(3-) (located in cytosol) => thiamine(1+) diphosphate(3-) (located in mitochondrial matrix) [GO_REF:0000024]
   occurs in: mitochondrial inner membrane [GO_REF:0000033]
   part of: mitochondrial thiamine pyrophosphate transmembrane transport [GO_REF:0000024]

7. structural molecule activity, enabled by pdx1 (part of pyruvate dehydrogenase complex) [sequence orthology: GO_REF:0000033]
   occurs in: mitochondrial matrix [GO_REF:0000111]
   part of: pyruvate decarboxylation to acetyl-CoA [GO_REF:0000033]
   is constitutively upstream of step 14 (dld1 dihydrolipoyl dehydrogenase (NADH) activity) [sequence orthology: GO_REF:0000033]

8. pyruvate dehydrogenase (acetyl-transferring) kinase activity, enabled by pkp1 [biological aspect of ancestor: GO_REF:0000033]
   occurs in: mitochondrial matrix [GO_REF:0000111]
   part of: pyruvate decarboxylation to acetyl-CoA [GO_REF:0000111]
   directly negatively regulates (-) step 10 (pda1 pyruvate dehydrogenase (acetyl-transferring) activity) [author statement supported by traceable reference, biological aspect of ancestor: GO_REF:0000033, PMID 36863425]

9. [pyruvate dehydrogenase (acetyl-transferring)]-phosphatase activity, enabled by ptc5 [biological aspect of ancestor: GO_REF:0000033]
   occurs in: mitochondrial matrix [GO_REF:0000111]
   part of: pyruvate decarboxylation to acetyl-CoA [GO_REF:0000024]
   directly positively regulates (+) step 10 (pda1 pyruvate dehydrogenase (acetyl-transferring) activity) [author statement supported by traceable reference, biological aspect of ancestor: GO_REF:0000033, PMID 36863425]

10. pyruvate dehydrogenase (acetyl-transferring) activity, enabled by pda1 (part of pyruvate dehydrogenase complex) [biological aspect of ancestor: GO_REF:0000033]
   pyruvate (located in mitochondrial matrix) + N(6)-[(R)-lipoyl]-L-lysine residue (located in mitochondrial matrix) + lat1 => N(6)-[(R)-S(8)-acetyldihydrolipoyl]-L-lysine residue (located in mitochondrial matrix) [GO_REF:0000033, PMID 36863425]
   occurs in: mitochondrial matrix [GO_REF:0000111]
   part of: pyruvate decarboxylation to acetyl-CoA [GO_REF:0000033]
   small-molecule activator (+): thiamine(1+) diphosphate(3-) (located in mitochondrial matrix)

11. dihydrolipoyllysine-residue acetyltransferase activity, enabled by lat1 (part of pyruvate dehydrogenase complex) [biological aspect of ancestor: GO_REF:0000033]
   coenzyme A(4-) (located in mitochondrial matrix) + N(6)-[(R)-S(8)-acetyldihydrolipoyl]-L-lysine residue (located in mitochondrial matrix) + lat1 => acetyl-CoA(4-) (located in mitochondrial matrix) + N(6)-[(R)-dihydrolipoyl]-L-lysine residue (located in mitochondrial matrix) [GO_REF:0000033, PMID 36863425]
   occurs in: mitochondrial matrix [GO_REF:0000111]
   part of: pyruvate decarboxylation to acetyl-CoA [GO_REF:0000033]

12. citrate synthase activity, enabled by cit1 [biological aspect of ancestor, direct assay: GO_REF:0000033, PMID 20044953]
   acetyl-CoA(4-) (located in mitochondrial matrix) + oxaloacetate(2-) (located in mitochondrial matrix) => coenzyme A(4-) (located in mitochondrial matrix) + citrate(3-) (located in mitochondrial matrix) [GO_REF:0000033, PMID 20044953]
   occurs in: mitochondrial matrix [GO_REF:0000033]
   part of: tricarboxylic acid cycle [GO_REF:0000033, PMID 20044953, PMID 37164017]

13. 2-isopropylmalate synthase activity, enabled by leu3 [biological aspect of ancestor: GO_REF:0000033]
   acetyl-CoA(4-) (located in mitochondrial matrix) + 3-methyl-2-oxobutanoate (located in mitochondrial matrix) => coenzyme A(4-) (located in mitochondrial matrix) + (2S)-2-isopropylmalate(2-) (located in mitochondrial matrix) [GO_REF:0000033, PMID 20044953]
   occurs in: mitochondrial matrix [GO_REF:0000111]
   part of: L-leucine biosynthetic process [PMID 20657649]

14. dihydrolipoyl dehydrogenase (NADH) activity, enabled by dld1 (part of pyruvate dehydrogenase complex) [biological aspect of ancestor: GO_REF:0000033]
   N(6)-[(R)-dihydrolipoyl]-L-lysine residue (located in mitochondrial matrix) + lat1 => N(6)-[(R)-lipoyl]-L-lysine residue (located in mitochondrial matrix) [GO_REF:0000033, PMID 36863425]
   occurs in: mitochondrial matrix [GO_REF:0000036]
   part of: pyruvate decarboxylation to acetyl-CoA [GO_REF:0000024]

15. pyruvate dehydrogenase (acetyl-transferring) activity, enabled by pdb1 (part of pyruvate dehydrogenase complex) [biological aspect of ancestor: GO_REF:0000033]
   pyruvate (located in mitochondrial matrix) + N(6)-[(R)-lipoyl]-L-lysine residue (located in mitochondrial matrix) + lat1 => N(6)-[(R)-S(8)-acetyldihydrolipoyl]-L-lysine residue (located in mitochondrial matrix) [GO_REF:0000033, PMID 36863425]
   occurs in: mitochondrial matrix [GO_REF:0000111]
   part of: pyruvate decarboxylation to acetyl-CoA [GO_REF:0000033, PMID 7828917, PMID 7851743]
   small-molecule activator (+): thiamine(1+) diphosphate(3-) (located in mitochondrial matrix)

Gene products: SPBC1604.04, aim22, alt1, cit1, dld1, lat1, leu3, leu5, mpc1, mpc2, pda1, pdb1, pdx1, pkp1, ptc5, pyk1

Model: pyruvate decarboxylation to acetyl-CoA (GO:0006086)
Is this DEFINITELY ACETYL TRANSFERING?
REGULATION https://pubmed.ncbi.nlm.nih.gov/37754565/#&gid=article-figures&pid=fig-9-uid-8
Should all be mitochondrial matrix?
file:///Users/vw253/Downloads/micropub-biology-001209.pdf
need https://github.com/geneontology/go-ontology/issues/17825 DONE
need https://github.com/geneontology/go-ontology/issues/24350 DONE
vw: added pyruvate reansporter and connection to upstream pathway (glycolysis)
yeast pyruvate dehydrogenase bypass https://www.jbc.org/article/S0021-9258%2 819%2972544-7/fulltext